# fMet-Met-Tyr-Ala-Leu-Phe
Type: peptide

Targets:
- FPR1 [FPR1] (agonist, full agonist; pEC50 8.0; human; PMID 16025565)
- FPR1 [Fpr1] (agonist, full agonist; pEC50 10.0; mouse; PMID 23160941)
- FPR2 [FPR2] (agonist, full agonist; pEC50 7.8; human; PMID 16025565)
- FPR2 [Fpr2] (agonist, full agonist; pEC50 5.3; mouse; PMID 23160941)
- FPR3 [FPR3] (agonist, full agonist; pEC50 6.0; human; PMID 16025565)